octopamine biosynthesis

Organisms with evidence: Drosophila melanogaster, Rhodiola sachalinensis, Methanocaldococcus jannaschii, Papaver somniferum, Rhodiola rosea, Enterococcus faecalis EnGen0310 = MMH594, Apis mellifera
Source: MetaCyc
The source copy stores no step order; order and directions below are inferred from shared metabolites.

Identifier: PWY-7297
Pathway class: Amide, Amidine, Amine, and Polyamine Biosynthesis
Expected taxonomic range: Protostomia; Cephalochordata; Platyhelminthes; Echinodermata
Key reactions: tyramine beta-monooxygenase

Reaction steps:
1. L-tyrosine + H+ => tyramine + CO2 (EC 4.1.1.28, 4.1.1.25; TYROSINE-DECARBOXYLASE-RXN)
   enzyme: tyrosine decarboxylase, gene not recorded
   enzyme: tyrosine decarboxylase [Drosophila melanogaster], encoded by Tdc2 (A1Z6N4)
   enzyme: tyrosine decarboxylase [Rhodiola sachalinensis], encoded by TyrDC (Q1KLR8)
   enzyme: L-tyrosine decarboxylase [Methanocaldococcus jannaschii], encoded by mfnA (MJ0050); cofactors: pyridoxal 5'-phosphate; inhibited by o-methylhydroxylamine, hydroxylamine
   enzyme: tyrosine decarboxylase [Papaver somniferum], encoded by TYDC1, TYDC2
   enzyme: tyrosine decarboxylase [Rhodiola rosea], encoded by TyrDC
   enzyme: tyrosine decarboxylase [Enterococcus faecalis EnGen0310 = MMH594], encoded by tyrDC (EFMMH594_12992)
2. tyramine + L-ascorbate + oxygen => octopamine + L-dehydro-ascorbate + H2O (EC 1.14.17.-; RXN-14645)
   enzyme: tyramine β-monooxygenase [Apis mellifera], encoded by Tbh (Q147S1)
   enzyme: tyramine β-monooxygenase [Drosophila melanogaster], encoded by Tbh (CG1543); cofactors: Cu2+

Genes (7): Tdc2, TyrDC, mfnA, TYDC1, TYDC2, tyrDC, Tbh
